Regulon: WRKY22 regulon
Species: Arabidopsis thaliana
Database: AGRIS AtRegNet
Regulator gene: AT4G01250, WRKY family transcription factor

Activated targets (11):
- AT5G01720, RNI-like superfamily protein: direct, Hsu et al.
- TRE1 (AT4G24040), trehalase 1: direct, Hsu et al.
- VPS60.1 (AT3G10640), SNF7 family protein: direct, Hsu et al.
- AT1G10340, Ankyrin repeat family protein: direct, Hsu et al.
- AT1G19540, NmrA-like negative transcriptional regulator family protein: direct, Hsu et al.
- AT3G02070, Cysteine proteinases superfamily protein: direct, Hsu et al.
- PUB24 (AT3G11840), E3 ubiquitin-protein ligase PUB24-like protein: direct, Hsu et al.
- AT5G44910, Toll-Interleukin-Resistance (TIR) domain family protein: direct, Hsu et al.
- ACS7 (AT4G26200), 1-amino-cyclopropane-1-carboxylate synthase 7: direct, Hsu et al.
- ERF1 (AT3G23240), ethylene response factor 1: direct, Hsu et al.
- ERO2 (AT2G38960), endoplasmic reticulum oxidoreductins 2: direct, Hsu et al.
